# hsa-miR-515-5p

Organism: Homo sapiens
Source: miRTarBase
Content: experimentally tested microRNA to target interactions; genes are those of the organism named

Repressed targets with strong evidence (3):
- CYP19A1 (cytochrome P450 family 19 subfamily A member 1): ChIP-seq, Luciferase reporter assay; PMID 27791094
- FZD5 (frizzled class receptor 5): ChIP-seq, Luciferase reporter assay; PMID 27791094
- GCM1 (GCM transcription factor 1): ChIP-seq, Luciferase reporter assay; PMID 27791094

Weak evidence from HITS-CLIP, PMID 19536157 (39):
- TGFBI (transforming growth factor beta induced)
- MBTPS2 (membrane bound transcription factor peptidase, site 2)
- ERP44 (endoplasmic reticulum protein 44)
- ZNF398 (zinc finger protein 398)
- CHCHD3 (coiled-coil-helix-coiled-coil-helix domain containing 3)
- DNAH3 (dynein axonemal heavy chain 3)
- NCS1 (neuronal calcium sensor 1)
- HEATR5A (HEAT repeat containing 5A)
- GRIN2A (glutamate ionotropic receptor NMDA type subunit 2A)
- SPATS2 (spermatogenesis associated serine rich 2)
- SOX9 (SRY-box transcription factor 9)
- ATF5 (activating transcription factor 5)
- FAM131B (family with sequence similarity 131 member B)
- LGSN (lengsin, lens protein with glutamine synthetase domain)
- SLC12A3 (solute carrier family 12 member 3)
- SAMD7 (sterile alpha motif domain containing 7)
- MGAT5 (alpha-1,6-mannosylglycoprotein 6-beta-N-acetylglucosaminyltransferase)
- GANAB (glucosidase II alpha subunit)
- PSME3 (proteasome activator subunit 3)
- DAO (D-amino acid oxidase)
- OSTM1 (osteoclastogenesis associated transmembrane protein 1)
- SNAP25 (synaptosome associated protein 25)
- SKA1 (spindle and kinetochore associated complex subunit 1)
- LYRM7 (LYR motif containing 7)
- PRKAB2 (protein kinase AMP-activated non-catalytic subunit beta 2)
- ADAM17 (ADAM metallopeptidase domain 17)
- CYB561D1 (cytochrome b561 family member D1)
- GMPS (guanosine monophosphate synthase)
- TTC33 (tetratricopeptide repeat domain 33)
- TGFBR2 (transforming growth factor beta receptor 2)
- WNK2 (WNK lysine deficient protein kinase 2)
- FAM20B (FAM20B glycosaminoglycan xylosylkinase)
- SLC24A2 (solute carrier family 24 member 2)
- FAM9C (family with sequence similarity 9 member C)
- ARL4D (ARF like GTPase 4D)
- RAB40A (RAB40A, member RAS oncogene family)
- BTN3A2 (butyrophilin subfamily 3 member A2)
- EPHB4 (EPH receptor B4)
- SERINC1 (serine incorporator 1)

Weak evidence from HITS-CLIP, PMID 23313552 (1):
ATP1B3

Weak evidence from HITS-CLIP, PMID 23824327 (61):
- AADACL3 (arylacetamide deacetylase like 3)
- ABHD10 (abhydrolase domain containing 10, depalmitoylase)
- ABRAXAS2 (abraxas 2, BRISC complex subunit)
- ARFGEF3 (ARFGEF family member 3)
- ATXN1 (ataxin 1)
- ATXN7 (ataxin 7)
- BSPRY (B-box and SPRY domain containing)
- C8orf44-SGK3 (C8orf44-SGK3 readthrough)
- CACNA1A (calcium voltage-gated channel subunit alpha1 A)
- CD55 (CD55 molecule (Cromer blood group))
- CDK9 (cyclin dependent kinase 9)
- CEMIP2 (cell migration inducing hyaluronidase 2)
- CERT1 (ceramide transporter 1)
- CHCHD4 (coiled-coil-helix-coiled-coil-helix domain containing 4)
- CHST3 (carbohydrate sulfotransferase 3)
- CMBL (carboxymethylenebutenolidase homolog)
- DAAM1 (dishevelled associated activator of morphogenesis 1)
- DR1 (down-regulator of transcription 1)
- ERVMER34-1 (endogenous retrovirus group MER34 member 1, envelope)
- FGFR1OP2 (FGFR1 oncogene partner 2)
- GPR158 (G protein-coupled receptor 158)
- GUCA1B (guanylate cyclase activator 1B)
- HJV (hemojuvelin BMP co-receptor)
- KDM5B (lysine demethylase 5B)
- LPCAT3 (lysophosphatidylcholine acyltransferase 3)
- MAP3K9 (mitogen-activated protein kinase kinase kinase 9)
- MCU (mitochondrial calcium uniporter)
- MYO5A (myosin VA)
- NIBAN1 (niban apoptosis regulator 1)
- NIFK (nucleolar protein interacting with the FHA domain of MKI67)
- NKX2-4 (NK2 homeobox 4)
- NOTCH1 (notch receptor 1)
- NOTCH2 (notch receptor 2)
- NPHP3 (nephrocystin 3)
- PCP4L1 (Purkinje cell protein 4 like 1)
- PDE1A (phosphodiesterase 1A)
- PER1 (period circadian regulator 1)
- POLR3A (RNA polymerase III subunit A)
- POP4 (POP4 ribonuclease P/MRP subunit)
- PPP3R1 (protein phosphatase 3 regulatory subunit B, alpha)
- PRR13 (proline rich 13)
- PTGDR2 (prostaglandin D2 receptor 2)
- RAB19 (RAB19, member RAS oncogene family)
- RBM12B (RNA binding motif protein 12B)
- SERPING1 (serpin family G member 1)
- SGCD (sarcoglycan delta)
- SGK3 (serum/glucocorticoid regulated kinase family member 3)
- SLC22A3 (solute carrier family 22 member 3)
- SMCR8 (SMCR8-C9orf72 complex subunit)
- STON2 (stonin 2)
- TBC1D13 (TBC1 domain family member 13)
- TIGAR (TP53 induced glycolysis regulatory phosphatase)
- TIMM10 (translocase of inner mitochondrial membrane 10)
- TNPO3 (transportin 3)
- TOMM40 (translocase of outer mitochondrial membrane 40)
- UNC45B (unc-45 myosin chaperone B)
- VPS45 (vacuolar protein sorting 45 homolog)
- WSB1 (WD repeat and SOCS box containing 1)
- ZDHHC24 (zDHHC palmitoyltransferase 24)
- ZDHHC5 (zDHHC palmitoyltransferase 5)
- ZNF99 (zinc finger protein 99)

Weak evidence from HITS-CLIP, PMID 27418678 (3):
NRG2, POU2F1, CELF5

Weak evidence from HITS-CLIP, PMID 28735896 (1):
ZNF248

Weak evidence from PAR-CLIP, PMID 20371350 (21):
EXOSC2 UQCC6 ZNF544 ZNF616 RPS26 ZNF468 FRMPD4 ARPP19 ZNF584 POTEM DKK3 ZFP69B ZNF675 ZNF431 ZNF107 POTEG PRKD1 ITGA9 ZNF254 TNRC6C BTF3L4

Weak evidence from PAR-CLIP, PMID 21572407 (11):
- CDC23 (cell division cycle 23)
- CELF1 (CUGBP Elav-like family member 1)
- CLIC4 (CLIC family member 4)
- CSTF2T (cleavage stimulation factor subunit 2 tau variant)
- DAPK2 (death associated protein kinase 2)
- FUT4 (fucosyltransferase 4)
- MIX23 (mitochondrial matrix import factor 23)
- PM20D2 (peptidase M20 domain containing 2)
- ROCK2 (Rho associated coiled-coil containing protein kinase 2)
- RPL32 (ribosomal protein L32)
- ZNF117 (zinc finger protein 117)

Weak evidence from PAR-CLIP, PMID 22012620 (18):
- ZNF621 (zinc finger protein 621)
- SGTB (small glutamine rich tetratricopeptide repeat co-chaperone beta)
- GPATCH2L (G-patch domain containing 2 like)
- TANGO2 (transport and golgi organization 2 homolog)
- FCGR3B (Fc gamma receptor IIIb)
- CCN1 (cellular communication network factor 1)
- AFF4 (ALF transcription elongation factor 4)
- AGK (acylglycerol kinase)
- ACOT9 (acyl-CoA thioesterase 9)
- GIGYF2 (GRB10 interacting GYF protein 2)
- GPD1 (glycerol-3-phosphate dehydrogenase 1)
- GARIN1A (golgi associated RAB2 interactor 1A)
- SDR16C5 (short chain dehydrogenase/reductase family 16C member 5)
- H1-0 (H1.0 linker histone)
- KDM3B (lysine demethylase 3B)
- PTGER3 (prostaglandin E receptor 3)
- PHACTR4 (phosphatase and actin regulator 4)
- CCDC140 (CCDC140 long non-coding RNA)

Weak evidence from PAR-CLIP, PMID 23446348 (7):
- LY6K (lymphocyte antigen 6 family member K)
- PEX13 (peroxisomal biogenesis factor 13)
- VAV3 (vav guanine nucleotide exchange factor 3)
- ZNF138 (zinc finger protein 138)
- ZNF440 (zinc finger protein 440)
- ZNF732 (zinc finger protein 732)
- ZNF772 (zinc finger protein 772)

Weak evidence from PAR-CLIP, PMID 23592263 (8):
ZNF148, RABL2A, FAM217B, RARA, RTL8C, TMTC3, NR1D2, RABL2B

Weak evidence from PAR-CLIP, PMID 23708386 (2):
NUP54, RPAP2

Weak evidence from PAR-CLIP, PMID 24398324 (4):
ZNF83 PCMTD2 ZNF791 ZNF669

Weak evidence from PAR-CLIP, PMID 26701625 (3):
GINS3, POLE, VGLL2

Weak evidence from PAR-CLIP, PMID 27292025 (7):
- CAB39 (calcium binding protein 39)
- IL6R (interleukin 6 receptor)
- MPHOSPH9 (M-phase phosphoprotein 9)
- PCBD2 (pterin-4 alpha-carbinolamine dehydratase 2)
- POLM (DNA polymerase mu)
- TAPBP (TAP binding protein)
- ZNF648 (zinc finger protein 648)
